POP1: innate immunity interactions
Curated in InnateDB. Organism: Homo sapiens.

- ZC3H3 interacts with POP1 (physical association). anti bait coimmunoprecipitation, epithelial cell, embryonic kidney cell line, PMID 26186194